Glycine regulon
Roseiflexus sp. RS-1, RegPrecise 3

Biological process: Glycine metabolism
Effector: Glycine
Regulator family: RF00504
Regulog: Glycine - Chloroflexia
Regulator type: RNA regulatory element
Size: 5 genes in 1 operons
Method: comparative genomics reconstruction; positions are relative to the first gene's start codon

Regulated operons:
Operon gcvT-gcvH-gcvP1-PF01636-gcvP2
  Element: GACGACGGGCGTGGG... at -236 (score 52.5); CTGACGACCCTCTGG... at -138 (score 53.3)
  gcvT (RoseRS_1526): Aminomethyltransferase (glycine cleavage system T protein) (EC 2.1.2.10)
  gcvH (RoseRS_1525): Glycine cleavage system H protein
  gcvP1 (RoseRS_1524): Glycine dehydrogenase [decarboxylating] (glycine cleavage system P1 protein) (EC 1.4.4.2)
  PF01636 (RoseRS_1523): aminoglycoside phosphotransferase
  gcvP2 (RoseRS_1522): Glycine dehydrogenase [decarboxylating] (glycine cleavage system P2 protein) (EC 1.4.4.2)
